5-nitrosalicylate + O2 = 4-nitro-6-oxohepta-2,4-dienedioate + H(+)
Rhea reaction RHEA:34231

Left side:
- 5-nitrosalicylate: CHEBI:61268; formula C7H4NO5, charge -1; SMILES O=C([O-])c1cc([N+](=O)[O-])ccc1O
- O2 [dioxygen]: CHEBI:15379; formula O2, charge 0; SMILES O=O
Right side:
- 4-nitro-6-oxohepta-2,4-dienedioate: CHEBI:66945; formula C7H3NO7, charge -2; SMILES O=C([O-])/C=C/C(=C\C(=O)C(=O)[O-])[N+](=O)[O-]
- H(+) [hydron]: CHEBI:15378; formula H, charge 1; SMILES [H+]
Reaction SMILES (left to right): O=C([O-])C1=C(O)C=CC([N+](=O)[O-])=C1.O=O>>O=C([O-])/C=C/C(=C\C(=O)C(=O)[O-])[N+](=O)[O-].[H+]
Status: approved, chemically balanced.
Cross-references: MetaCyc RXN-14253; KEGG R10110
Comment: RHEA:34231 part of RHEA:34227.

Literature: PMID:20081004, PMID:21498645
